Pathway figure: MiR-16 affects the pro-tumorigenic properties of the fibroblasts
Paper: MiR-16 regulates the pro-tumorigenic potential of lung fibroblasts through the inhibition of HGF production in an FGFR-1- and MEK1-dependent manner. Francesca Andriani, et al. J Hematol Oncol. 2018;11:45. PMC5861674, Fig. 7
Candidate Homo sapiens genes, from OCR of the figure and alias matching: MAPK3, FGFR1, HGF, MAP2K1, GDE1, AKT3, AKT2, MAPK1, AKT1

Caption: MiR-16 affects the pro-tumorigenic properties of the fibroblasts by controlling the levels of HGF in an FGFR-1- and MEK1-dependent fashion. According to our data, miR-16 reduces fibroblast HGF secretion by direct targeting of HGF itself and by inhibiting the FGFR-1 pathway, which in turn promotes HGF expression. In fact, even if not directly targeting the FGFR-1 mRNA, miR-16 reduces FGFR-1 protein levels and directly targets MEK1, which is crucial for FGFR-1 downstream signaling. Moreover, HGF seems to contribute to FGFR-1 expression. When miR-16 is reduced or lost, HGF is secreted by fibroblasts and contributes to cancer cell aggressiveness through the stimulation of cMet pathway. This activation results in increased proliferation and motility of the cancer cells. Interestingly, the presence of HGF seems to favor the increased levels of FGFR-1 supporting the idea that a cross-talk exists between cMet and FGFR-1 receptors
